MNXR146939: 4-hydroxy-2-oxoglutarate glyoxylate-lyase (pyruvate-forming)

Reaction: (4R)-4-hydroxy-2-oxoglutarate = pyruvate + glyoxylate
Mass and charge balanced.
Compounds:
- (4R)-4-hydroxy-2-oxoglutarate (MNXM1106168; chebi:62213), C5H4O6, charge -2, SMILES O=C([O-])C(=O)C[C@@H](O)C(=O)[O-]
- pyruvate (MNXM23; chebi:15361), C3H3O3, charge -1, SMILES CC(=O)C(=O)[O-]
- glyoxylate (MNXM69; chebi:36655), C2HO3, charge -1, SMILES O=CC(=O)[O-]
EC numbers: 4.1.1.3 (Transferred entry: 4.1.1.112 and 7.2.4.2); 4.1.2.14 (2-dehydro-3-deoxy-phosphogluconate aldolase); 4.1.3.16 (4-hydroxy-2-oxoglutarate aldolase)

The same reaction in each source database:
- KEGG R00471 (4-hydroxy-2-oxoglutarate glyoxylate-lyase (pyruvate-forming)): (4R)-4-Hydroxy-2-oxoglutarate <=> Pyruvate + Glyoxylate
- MetaCyc 4OH2OXOGLUTARALDOL-RXN: (4R)-4-hydroxy-2-oxoglutarate <=> glyoxylate + pyruvate
- Rhea 30687: (4R)-4-hydroxy-2-oxoglutarate = glyoxylate + pyruvate
- SABIO-RK 904: D-4-Hydroxy-2-oxoglutarate = Pyruvate + Glyoxylate
- ModelSEED rxn15044 (D-4-Hydroxy-2-oxoglutarate glyoxylate-lyase; R00471): D-4-Hydroxy-2-oxoglutarate = Pyruvate + Glyoxalate
- ModelSEED rxn33237 (D-4-Hydroxy-2-oxoglutarate glyoxylate-lyase; rxn577_x): D-4-Hydroxy-2-oxoglutarate = Pyruvate + Glyoxalate
- ModelSEED rxn33258 (D-4-Hydroxy-2-oxoglutarate glyoxylate-lyase; rxn577_m): D-4-Hydroxy-2-oxoglutarate = Pyruvate + Glyoxalate
- ModelSEED rxn33259 (D-4-Hydroxy-2-oxoglutarate glyoxylate-lyase; rxn577_p): D-4-Hydroxy-2-oxoglutarate = Pyruvate + Glyoxalate
